Type: chemical
Organism: Homo sapiens

Targets:
[this chemical] down-regulates MTOR by chemical inhibition. Other

Regulator: 1-[4-[1-(1,4-dioxaspiro[4.5]decan-8-yl)-4-(8-oxa-3-azabicyclo[3.2.1]octan-3-yl)-6-pyrazolo[3,4-d]pyrimidinyl]phenyl]-3-methylurea
Identifier: CHEBI:91364